TGF-beta activated kinase 1/MAP3K7 binding protein 1 (RCG59826, Tab1, UniProt A0A0U1RRU5)

Organism: not recorded

Regulation:
TNF receptor-associated factor 6 activates (+) TGF-beta activated kinase 1/MAP3K7 binding protein 1
TGF-beta activated kinase 1/MAP3K7 binding protein 1 activates (+) MEK3-MEK6